Text mining of the figure suggests these Homo sapiens genes: CYP24A1, CYP27A1, CYP27B1, CYP2R1

Caption: The vitamin-D metabolic pathway.
Paper: 10 years of 25-hydroxyvitamin-D testing by LC-MS/MS-trends in vitamin-D deficiency and sufficiency. Kornelia Galior, et al. Bone Rep. 2018 Jun;8:268-273. PMC6020395, F1
Pathway figure: The vitamin-D metabolic pathway
